Data on one enzyme class from the literature (BRENDA) (part 9 of 11)
Reaction: ATP + sphinganine = ADP + sphinganine 1-phosphate
Expression in Mus musculus: up-regulated (treatment with lipopolysaccharid causes significantly enhances isoform SphK1 expression within 6 h, which declines back to baseline levels by 24 h. Expression of isoform SphK2 is gradually induced following lipopolysaccharide treatment and is elevated within 24 h) [Wadgaonkar 2009]; up-regulated (dihydrotestosterone triggers cell growth in steroid-deprived MC-3T3 cells, associated with a rapid stimulation of isoform SphK1 and activation of both Akt and ERK signaling pathways. This mechanism relies on functional androgen receptor/PI3K/Akt nongenotropic signaling as pharmacological antagonists can block SphK1 stimulation by dihydrotestosterone and its consequences. SphK1 inhibition also blocks cell proliferation, while ERK inhibition has no impact) [Martin 2009]; down-regulated (both lipopolysaccharide and thrombin increase mouse lung microvascular permeability and result in a delayed activation of SPHK1 that is coupled to the onset of restoration of pulmonary microvessel permeability) [Tauseef 2008]; up-regulated (treatment with lipopolysaccharide increases the SphK1 mRNA and protein expression in microglia leading to altered expression and production of proinflammatory cytokines and nitric oxide. Suppression of SphK1 by its inhibitor, N, N-dimethylsphingosine, or siRNA results in decreased mRNA expression of TNF-alpha, IL-1beta and iNOS and release of TNF-alpha and nitric oxide in lipopolysaccharid-activated microglia) [Nayak 2009]; down-regulated (inhibition of protein kinase C-alpha, signal transducers and activators of transcription 3 and c-Jun NH2-terminal kinase inhibition suppresses SPHK1 expression in v-Src-transformed NIH-3T3 cells, whereas their overexpression increases SPHK1 mRNA. Modulation of AUF1 and HuR by their overexpression or siRNA reveals that SPHK1 mRNA in v-Src- and mock-NIH3T3 is regulated reciprocally by these factors) [Sobue 2008b]; up-regulated (v-Src-transfected cells show both increased SPHK1 mRNA and enzyme activity. Inhibition of protein kinase C-alpha, signal transducers and activators of transcription 3 and c-Jun NH2-terminal kinase inhibition suppresses SPHK1 expression in v-Src-transformed NIH-3T3 cells, whereas their overexpression increases SPHK1 mRNA. Modulation of AUF1 and HuR by their overexpression or siRNA reveals that SPHK1 mRNA in v-Src- and mock-NIH3T3 is regulated reciprocally by these factors) [Sobue 2008b]; up-regulated (isoform SPHK1 expression is significantly elevated after exposure to hydrogen peroxide) [Zhang 2020]
Localisation in Mus musculus: extracellular (enzyme is constitutively exported) [Ancellin 2002]; membrane (about 30% of total activity) [Fukuda 2003]; soluble (about 70% of total activity) [Fukuda 2003]; cytosol [Kee 2005, Zemann 2006, Soldi 2007, Kusner 2007]; extracellular [Kee 2005]; subcellular localization depends on the tissue type [Kee 2005]; nucleus [Kee 2005, Worrell 2019]; plasma membrane [Kee 2005]; membrane (subcellular localization depends on the tissue type) [Baumruker 2005]; nucleus (isozyme SPHK2) [Baumruker 2005]; soluble (subcellular localization depends on the tissue type) [Baumruker 2005]; cytosol (major part of isozyme SPHK1 and isozyme SPHK2) [Billich 2003]; particle-bound [Billich 2003]; acrosome (of sperm, SPHK1) [Matsumoto 2005]; cytosol (majority of enzyme activity) [Jin 2007]; membrane [Jin 2007, Soldi 2007, Kihara 2006, Baker 2013]; plasma membrane (activation of Gq protein-coupled receptors induces a profound, rapid and long-lasting translocation of isoform SphK1 to the plasma membrane) [Ter Braak 2009]; unlike isozyme SK1, isozyme SK2 does not translocate the membrane fraction following calmodulin binding [Baker 2013]; cytoplasm [Worrell 2019]
Source tissue in Mus musculus: cell culture melanoma B16 cells, variant F10, Swiss 3T3, balb/c 3T3 clone A31 [Mazurek 1994]; endothelial cell [Ancellin 2002]; tissue distribution [Liu 2000]; blood platelet [Fukuda 2003, Kee 2005, Muenzer 2014]; brain (major isozyme is SPHK1) [Fukuda 2003]; colon (major isozyme is SPHK1) [Fukuda 2003]; heart (major isozyme is SPHK1) [Fukuda 2003]; kidney [Fukuda 2003, Kee 2005, Kihara 2006, Hofmann 2008, Ren 2009, Park 2011]; liver [Fukuda 2003, Kee 2005, Kihara 2006]; lung (high activity, isozymes SPHK1 and SPHK2) [Fukuda 2003, Baumruker 2005]; isozyme tissue distribution patterns [Fukuda 2003]; pancreas [Fukuda 2003]; skeletal muscle (very low activity) [Fukuda 2003]; small intestine (isozymes SPHK1 and SPHK2) [Fukuda 2003]; spleen (isozymes SPHK1 and SPHK2) [Fukuda 2003]; stomach [Fukuda 2003]; testis [Fukuda 2003, Kihara 2006]; thymus (high activity) [Fukuda 2003]; brain (white matter, cerebellum, cerebrum, red nucleus, cerebral peduncle) [Kee 2005]; cerebellum [Kee 2005, Blondeau 2007]; cerebrum [Kee 2005]; endothelium [Kee 2005]; heart [Kee 2005, Jin 2007, Kihara 2006, Jin 2008, Gellings Lowe 2009]; leukocyte (of peripheral blood) [Kee 2005]; lung [Kee 2005, Kihara 2006, Wadgaonkar 2009, Tauseef 2008]; megakaryocyte [Kee 2005]; isozyme tissue distribution [Kee 2005]; spleen [Kee 2005, Jin 2007, Kihara 2006]; thymus [Kee 2005]; blood (isozymes SPHK1 and SPHK2) [Baumruker 2005]; brain (isozymes SPHK1 and SPHK2) [Baumruker 2005]; kidney (isozymes SPHK1 and SPHK2) [Baumruker 2005]; liver (low activity of isozyme SPHK1, high activity of isozyme SPHK2) [Baumruker 2005]; lymph node (isozymes SPHK1 and SPHK2) [Baumruker 2005]; skeletal muscle (low activity, isozymes SPHK1 and SPHK2) [Baumruker 2005]; small intestine (low activity, isozymes SPHK1 and SPHK2) [Baumruker 2005]; spleen (high activity, isozymes SPHK1 and SPHK2) [Baumruker 2005]; blood (higher activity of isozyme SPHK1, low activity of isozyme SPHK2) [Billich 2003]; brain (quite low activity of isozyme SPHK1 and isozyme SPHK2) [Billich 2003]; kidney (isozyme SPHK1 and isozyme SPHK2) [Billich 2003]; liver (high activity of isozyme SPHK2, low activity of isozyme SPHK1) [Billich 2003]; lung (high activity of isozyme SPHK1, low activity of isozyme SPHK2) [Billich 2003]; lymph node (low activity of isozyme SPHK1 and isozyme SPHK2) [Billich 2003]; tissue distribution of isozyme SPHK1 and isozyme SPHK2 expression and activity, overview [Billich 2003]; spleen (isozyme SPHK1, low activity of isozyme SPHK2) [Billich 2003]
Source tissue in Mus musculus: spermatozoon (SPHK1, exclusively in the acrosome, spermatozoa contain 5 sphingosine 1-phosphate receptors) [Matsumoto 2005]; bronchial epithelial cell [Kono 2007]; lung fibroblast [Kono 2007]; smooth muscle cell [Kono 2007]; vascular endothelial cell [Kono 2007]; lymphocyte [Zemann 2006]; myocardium [Jin 2007]; NIH-3T3 cell [Soldi 2007, Sobue 2008b]; fibroblast [Leclerq 2006, Gellings Lowe 2009]; brain [Kihara 2006]; skeletal muscle [Kihara 2006]; macrophage [Kusner 2007]; RAW-264.7 cell [Kusner 2007, Hammad 2008]; brain cortex [Blondeau 2007]; brain stem [Blondeau 2007]; epithelial cell [Kohno 2006]; small intestine adenoma cell [Kohno 2006]; bone marrow-derived dendritic cell LPS stimulates Sphk activity [Jung 2007b]; macrophage (from bone marrow. N,N-dimethyl-D-erythro-sphingosine inhibits osteoclastogenesis a sphingosine kinase independently of sphingosine kinase) [Kim 2007]; MC3T3-E1 cell (mouse calvaria osteoblast cell) [Martin 2009]; mesangial cell (renal mesangial cell) [Hofmann 2008]; colon [Kawamori 2009]; colonic cancer cell [Kawamori 2009]; endothelial cell (dermal microvascular endothelial cell) [Billich 2009]; C2C12 cell [Meacci 2008]; mast cell [Pushparaj 2009]; blood [Hong 2008]; epidermis [Hong 2008]; F9-12 cell [Hong 2008]; BV-2 cell [Nayak 2009]; epithelial cell (in airway epithelium of a mouse asthmatic model, both SphK and MUC5AC expression are increased and proteins co-localize) [Kono 2010]; Neuro-2a cell [Zhang 2020]; neuroblastoma cell [Zhang 2020]
Variants in Mus musculus: D175N (site-directed mutagenesis, about 50% of wild-type enzyme activity) [Yokota 2004]; D175N/D177N (site-directed mutagenesis, less than 5% of wild-type enzyme activity) [Yokota 2004]; D177N (site-directed mutagenesis, less than 10% of wild-type enzyme activity) [Yokota 2004]; D177N/E179Q (site-directed mutagenesis, nearly inactive mutant) [Yokota 2004]; E179Q (site-directed mutagenesis, about 30% of wild-type enzyme activity) [Yokota 2004]; E181Q (site-directed mutagenesis, about 30% of wild-type enzyme activity) [Yokota 2004]; site-directed mutagenesis at Cys-4 and Cys-5 residues results in increased sphingosine kinase activity [Kihara 2006]; G82D (catalytically inactive mutant) [Kusner 2007]; S225A (the mutation prevents ERK1/2-mediated phosphorylation and membrane localization of SK1) [Kusner 2007]; G82D (catalytically inactive. Overexpression in myoblast cells significantly increases cell growth and delays the beginning of myogenesis) [Meacci 2008]; generation of enzyme-deficient sphk1-/- mice, platelets from sphk1-/- mice do not show spontaneous or activation-dependent formation of platelet-leukocyte aggregates and a significantly increased activation-dependent ATP release and in vitro thrombus formation compared with the wild-type [Muenzer 2014]; G213E/L219A (site-directed mutagenesis, the mutant is catalytically inactive) [Baker 2013]; L219A (site-directed mutagenesis, the mutant shows about 38% of wild-type activity) [Baker 2013]; construction of catalytically inactive deletion mutants DELTA1-227 and DELTA227-618 [Baker 2013]
Subunits in Mus musculus: monomer (1 * 43000, SDS-PAGE) [Kihara 2006]; oligomer [Kihara 2006]
Molecular weight in Mus musculus: 34000 Da (SDS-PAGE) [Kihara 2006]; 43000 Da (SDS-PAGE) [Kihara 2006, Kusner 2007]; 43300 Da (calculated from sequence of cDNA) [Kihara 2006]; lesser amounts of immunoreactive protein migrate in the 45-48 kDa range [Kusner 2007]
pH optimum in Mus musculus: 7.5 [Liu 2000]; 7.5 (assay at) [Fukuda 2003]; 7.4 (assay at) [Yokota 2004, Billich 2003]
pH range in Mus musculus: 6.5-8 [Liu 2000]
Temperature optimum in Mus musculus: 37 °C (assay at) [Fukuda 2003, Yokota 2004]; 30 °C (assay at) [Billich 2003]
Cloning in Mus musculus: DNA and amino acid sequence determination and analysis [Kee 2005]; expression of FLAG-tagged isozyme SK1 splicing variant a in HEK293 cells [Yokota 2004]; overexpression of isozymes SPHK1 and SPHK2 in cytosol of HEK293 cells [Baumruker 2005]; isozymes SPHK1 and SPHK2, expression in HEK293 cells as EGFP-fusion proteins [Billich 2003]; expressed in the adenovirus shuttle vector pAdlox [Soldi 2007]; expressed in NIH3T3 cells [Leclerq 2006]; expressed in HEK -293T cells and embryonal carcinoma cells [Kihara 2006]; expression of isoform SphK1a in HEK-293 cell [Ter Braak 2009]; overexpression in C2C12 cell [Meacci 2008]
Purification in Mus musculus: isozyme SPHK1 [Kee 2005]; G-Sepharose column chromatography [Soldi 2007]
Application in Mus musculus: medicine (targeting SPHK may provide a novel therapeutic tool to treat bronchial asthma) [Nishiuma 2008]; medicine (synthesis of shingosine kinase substrates as sphingosine 1-phosphate receptor prodrugs, with varying activities at the five sphingosine 1-phosphate receptors. Substrate (2R)-2-amino-2-[5-(4-octylphenyl)-1H-imidazol-2-yl]propan-1-ol causes lymphopenia for more than 20h) [Foss 2009]; medicine (treatment of wild-type and Sphk1 null mouse hearts by ischaemic postconditioning. Postconditioning consisting of 5 s of ischaemia and 5 s of reperfusion for three cycles after the index ischaemia, protects hearts against ischaemia/reperfusion injury, recovery of left ventricular developed pressure and maximum velocity of increase or decrease of left ventricular pressure are elevated and left ventricular end-diastolicpressure is decreased, infarction size is reduced from 40% in the control group to 29% of the risk area in the postconditioning group. Phosphorylation of Akt and extracellular signal-regulated kinases is increased at 10 min of reperfusion. The protection induced by postconditioning is abolished in Sphk1 null mouse hearts) [Jin 2008]; medicine (chronic activation of SPHK1-S1P signalling results in both pathological cardiac remodelling through reactive oxygen species mediated by S1P3 and favourable cardioprotective effects) [Takuwa 2010]; medicine (In the azoxymethane murine model of colon cancer, SphK1 and sphingosine 1-phosphate are significantly elevated in colon cancer tissues compared to normal mucosa. Blood levels of sphingosine 1-phosphate are higher in mice with colon cancers than in those without cancers. SphK1-/- mice subjected to azoxymethane have significantly less aberrant crypt foci formation and significantly reduced colon cancer development) [Kawamori 2009]; medicine (when sphingosine kinase 1 is deleted in Sandhoff disease mice, a prototypical neuronopathic lysosomal storage disorder, a milder disease course occurs, with decreased proliferation of glial cells and less-pronounced astrogliosis. A similar result of milder disease course and reduced astroglial proliferation is obtained by deletion of the gene for the S1P(3) receptor, a G protein-coupled receptor enriched in astrocytes) [Wu 2008]; medicine (after 4 weeks of systemic ovalbumin sensitization and local airway challenge, airway responsiveness increases less in SphK1-/- compared with wild-type mice, whereas pulmonary vascular responsiveness is greatly increased and does not differ between strains. Acute lung inflammation leads to an increase in eosinophils and mRNA expression for sphingosine 1-phosphate phosphatase 2 and sphingosine 1-phosphate lyase in lungs of wild-type but not SphK1-/- mice. After repetitive allergen exposure for 8 weeks, airway responsiveness is not augmented in SphK1-/- or wild-type mice, but pulmonary vascular responsiveness is increased in both strains, with significantly higher vascular responsiveness in SphK1-/- mice compared with that seen in wild-type mice) [Haberberger 2009]
Application in Mus musculus: medicine (in a murine collagen-induced arthritis model, prophylactic i.p. administration of SphK1 siRNA significantly reduces the incidence, disease severity, and articular inflammation compared with control siRNA recipients. Treatment of SphK1 siRNA also down-regulates serum levels of sphingosine 1-phosphate, IL-6, TNF-alpha, IFN-gamma, and IgG2a anticollagen Ab. Ex vivo analysis demonstrates significant suppression of collagen-specific proinflammatory/Th1 cytokine IL-6, TNF-alpha, IFN-gamma release in SphK siRNA-treated mice. Mice received with SphK2 siRNA develop more aggressive disease, higher serum levels of IL-6, TNF-alpha, and IFN-gamma, and proinflammatory cytokine production to collagen in vitro when compared with control siRNA recipients) [Lai 2009]; medicine (in a mouse model of streptozotocin-induced diabetic nephropathy, isoform Sk1 and connective tisuue grwoth factor CTGF are upregulated in podocytes. In Sk1 deficient mice, exacerbation of diesease is detected by increased albuminuria and CTGF expression when compared to wild-type) [Ren 2009]

Enzyme: EC 2.7.1.91: sphinganine kinase.
Names used in Mus musculus: sphinganine kinase [Fukuda 2003, Kee 2005, Yokota 2004, Baumruker 2005, Billich 2003, Matsumoto 2005, Jin 2007, Leclerq 2006, Kusner 2007, Nishiuma 2008, Kim 2007]; SPHK [Fukuda 2003, Kee 2005, Baumruker 2005, Billich 2003, Matsumoto 2005, Jin 2007, Nishiuma 2008, Jung 2007b, Kim 2007]; SK [Yokota 2004]; the enzyme belongs to the subfamily of diacylglyceride kinases DAGKs [Baumruker 2005]; enzyme belongs to the SPHK superfamily [Billich 2003]; sphingosine kinase 1 [Kono 2007, Soldi 2007, Kohno 2006, Muenzer 2014, Baker 2013, Zhang 2020, Worrell 2019]; SPHK1 [Kono 2007, Kohno 2006]; sphingosine kinase type 2 [Zemann 2006]; SPHK2 [Zemann 2006, Blondeau 2007]; SK1 [Soldi 2007, Taha 2006a, Kusner 2007, Baker 2013]; sphingosine kinase-1 (is a substrate for the cysteine protease cathepsin B) [Taha 2006a]; SK-1 [Leclerq 2006]; sphingosine kinase type 1 [Kihara 2006]; SPHK1a (stable enzyme form) [Kihara 2006]; SPHK1b (unstable enzyme form) [Kihara 2006]; sphingosine kinase 2 [Blondeau 2007, Baker 2013, Worrell 2019]; sphingosine kinase [Muenzer 2014]; SK2 [Baker 2013]; SPHK1 (isoform) [Zhang 2020, Worrell 2019]; SPHK2 (isoform) [Worrell 2019]

References:
[Mazurek 1994] Mazurek, N.; Megidish, T.; Hakomori, S.; Igarashi, Y. Regulatory effect of phorbol esters on sphingosine kinase in BALB/C 3T3 fibroblasts (variant A31): Demonstration of cell type-specific response--a preliminary note (1994), Biochem. Biophys. Res. Commun., 198, 1-9.
[Ancellin 2002] Ancellin, N.; Colmont, C.; Su, J.; Li, Q.; Mittereder, N.; Chae, S.S.; Stefansson, S.; Liau, G.; Hla, T. Extracellular export of sphingosine kinase-1 enzyme. Sphingosine 1-phosphate generation and the induction of angiogenic vascular maturation (2002), J. Biol. Chem., 277, 6667-6675.
[Liu 2000] Liu, H.; Sugiura, M.; Nava, V.E.; Edsall, L.C.; Kono, K.; Poulton, S.; Milstien, S.; Kohama, T.; Spiegel, S. Molecular cloning and functional characterization of a novel mammalian sphingosine kinase type 2 isoform (2000), J. Biol. Chem., 275, 19513-19520.
[Fukuda 2003] Fukuda, Y.; Kihara, A.; Igarashi, Y. Distribution of sphingosine kinase activity in mouse tissues: contribution of SPHK1 (2003), Biochem. Biophys. Res. Commun., 309, 155-160.
[Kee 2005] Kee, T.H.; Vit, P.; Melendez, A.J. Sphingosine kinase signalling in immune cells (2005), Clin. Exp. Pharmacol. Physiol., 32, 153-161.
[Yokota 2004] Yokota, S.; Taniguchi, Y.; Kihara, A.; Mitsutake, S.; Igarashi, Y. Asp177 in C4 domain of mouse sphingosine kinase 1a is important for the sphingosine recognition (2004), FEBS Lett., 578, 106-110.
[Baumruker 2005] Baumruker, T.; Bornancin, F.; Billich, A. The role of sphingosine and ceramide kinases in inflammatory responses (2005), Immunol. Lett., 96, 175-185.
[Billich 2003] Billich, A.; Bornancin, F.; Devay, P.; Mechtcheriakova, D.; Urtz, N.; Baumruker, T. Phosphorylation of the immunomodulatory drug FTY720 by sphingosine kinases (2003), J. Biol. Chem., 278, 47408-47415.
[Matsumoto 2005] Matsumoto, K.; Banno, Y.; Murate, T.; Akao, Y.; Nozawa, Y. Localization of sphingosine kinase-1 in mouse sperm acrosomes (2005), J. Histochem. Cytochem., 53, 243-247.
[Kono 2007] Kono, Y.; Nishiuma, T.; Nishimura, Y.; Kotani, Y.; Okada, T.; Nakamura, S.; Yokoyama, M. Sphingosine kinase 1 regulates differentiation of human and mouse lung fibroblasts mediated by TGF-beta1 (2007), Am. J. Respir. Cell Mol. Biol., 37, 395-404.
[Zemann 2006] Zemann, B.; Kinzel, B.; Mueller, M.; Reuschel, R.; Mechtcheriakova, D.; Urtz, N.; Bomancin, F.; Baumruker, T.; Billich, A. Sphingosine kinase type 2 is essential for lymphopenia induced by the immunomodulatory drug FTY720 (2006), Blood, 107, 1454-1458.
[Jin 2007] Jin, Z.Q.; Zhang, J.; Huang, Y.; Hoover, H.E.; Vessey, D.A.; Karliner, J.S. A sphingosine kinase 1 mutation sensitizes the myocardium to ischemia/reperfusion injury (2007), Cardiovasc. Res., 76, 41-50.
[Soldi 2007] Soldi, R.; Mandinova, A.; Venkataraman, K.; Hla, T.; Vadas, M.; Pitson, S.; Duarte, M.; Graziani, I.; Kolev, V.; Kacer, D.; Kirov, A.; Maciag, T.; Prudovsky, I. Sphingosine kinase 1 is a critical component of the copper-dependent FGF1 export pathway (2007), Exp. Cell Res., 313, 3308-3318.
[Taha 2006a] Taha, T.A.; El-Alwani, M.; Hannun, Y.A.; Obeid, L.M. Sphingosine kinase-1 is cleaved by cathepsin B in vitro: Identification of the initial cleavage sites for the protease (2006), FEBS Lett., 580, 6047-6054.
[Leclerq 2006] Leclerq, T.M.; Pitson, S.M Cellular signalling by sphingosine kinase and sphingosine 1-phosphate (2006), IUBMB Life, 58, 467-472.
[Kihara 2006] Kihara, A.; Anada, Y.; Igarashi, Y. Mouse sphingosine kinase isoforms SPHK1a and SPHK1b differ in enzymatic traits including stability, localization, modification, and oligomerization (2006), J. Biol. Chem., 281, 4532-4539.
[Kusner 2007] Kusner, D.J.; Thompson, C.R.; Melrose, N.A.; Pitson, S.M.; Obeid, L.M.; Iyer, S.S. The localization and activity of sphingosine kinase 1 are coordinately regulated with actin cytoskeletal dynamics in macrophages (2007), J. Biol. Chem., 282, 23147-23162.
[Blondeau 2007] Blondeau, N.; Lai, Y.; Tyndall, S.; Popolo, M.; Topalkara, K.; Pru, J.K.; Zhang, L.; Kim, H.H.; Liao, J.K.; Ding, K.; Waeber, C. Distribution of sphingosine kinase activity and mRNA in rodent brain (2007), J. Neurochem., 103, 509-517.
[Kohno 2006] Kohno, M.; Momoi, M.; Oo, M.L.; Paik, J.H.; Lee, Y.M.; Venkataraman, K.; Ai, Y.; Ristimaki, A.OP.; Fyrst, H.; Sano, H.; Rosenberg, D.; Saba, J.D.; Proia, R.L.; Hla1, T. Intracellular role for sphingosine kinase 1 in intestinal adenoma cell proliferation (2006), Mol. Cell. Biol., 26, 7211-7223.
[Nishiuma 2008] Nishiuma, T.; Nishimura, Y.; Okada, T.; Kuramoto, E.; Kotani, Y.; Jahangeer, S.; Nakamura, S. Inhalation of sphingosine kinase inhibitor attenuates airway inflammation in asthmatic mouse model (2008), Am. J. Physiol. Lung Cell. Mol. Physiol., 294, L1085-L1093.
[Jung 2007b] Jung, I.D.; Lee, J.S.; Kim, Y.J.; Jeong, Y.I.; Lee, C.M.; Baumruker, T.; Billlich, A.; Banno, Y.; Lee, M.G.; Ahn, S.C.; Park, W.S.; Han, J.; Park, Y.M. Sphingosine kinase inhibitor suppresses a Th1 polarization via the inhibition of immunostimulatory activity in murine bone marrow-derived dendritic cells (2007), Int. Immunol., 19, 411-426.
[Kim 2007] Kim, H.J.; Lee, Y.; Chang, E.J.; Kim, H.M.; Hong, S.P.; Lee, Z.H.; Ryu, J.; Kim, H.H. Suppression of osteoclastogenesis by N,N-dimethyl-D-erythro-sphingosine: a sphingosine kinase inhibition-independent action (2007), Mol. Pharmacol., 72, 418-428.
[Wadgaonkar 2009] Wadgaonkar, R.; Patel, V.; Grinkina, N.; Romano, C.; Liu, J.; Zhao, Y.; Sammani, S.; Garcia, J.; Natarajan, V. Differential regulation of sphingosine kinases 1 and 2 in lung injury (2009), Am. J. Physiol. Lung Cell Mol. Physiol., 296, L603-L613.
[Martin 2009] Martin, C.; Lafosse, J.M.; Malavaud, B.; Cuvillier, O. Sphingosine kinase-1 mediates androgen-induced osteoblast cell growth (2009), Biochem. Biophys. Res. Commun., 391, 669-673.
[Ter Braak 2009] Ter Braak, M.; Danneberg, K.; Lichte, K.; Liphardt, K.; Ktistakis, N.T.; Pitson, S.M.; Hla, T.; Jakobs, K.H.; Heringdorf, D.M. Ga(q)-mediated plasma membrane translocation of sphingosine kinase-1 and cross-activation of S1P receptors (2009), Biochim. Biophys. Acta, 1791, 357-370.
[Hofmann 2008] Hofmann, L.P.; Ren, S.; Schwalm, S.; Pfeilschifter, J.; Huwiler, A. Sphingosine kinase 1 and 2 regulate the capacity of mesangial cells to resist apoptotic stimuli in an opposing manner (2008), Biol. Chem., 389, 1399-1407.
[Foss 2009] Foss, F.W.; Mathews, T.P.; Kharel, Y.; Kennedy, P.C.; Snyder, A.H.; Davis, M.D.; Lynch, K.R.; Macdonald, T.L. Synthesis and biological evaluation of sphingosine kinase substrates as sphingosine-1-phosphate receptor prodrugs (2009), Bioorg. Med. Chem., 17, 6123-6136.
[Jin 2008] Jin, Z.Q.; Karliner, J.S.; Vessey, D.A. Ischaemic postconditioning protects isolated mouse hearts against ischaemia/reperfusion injury via sphingosine kinase isoform-1 activation (2008), Cardiovasc. Res., 79, 134-140.
[Gellings Lowe 2009] Gellings Lowe, N.; Swaney, J.S.; Moreno, K.M.; Sabbadini, R.A. Sphingosine-1-phosphate and sphingosine kinase are critical for transforming growth factor-beta-stimulated collagen production by cardiac fibroblasts (2009), Cardiovasc. Res., 82, 303-312.
[Takuwa 2010] Takuwa, N.; Ohkura, S.; Takashima, S.; Ohtani, K.; Okamoto, Y.; Tanaka, T.; Hirano, K.; Usui, S.; Wang, F.; Du, W.; Yoshioka, K.; Banno, Y.; Sasaki, M.; Ichi, I.; Okamura, M.; Sugimoto, N.; Mizugishi, K.; Nakanuma, Y.; Ishii, I.; Takamura, M.; Kaneko, S.; Kojo, S.; Satouchi, K.; Mitumori, K.; Chun, J.; Takuwa Y. S1P3-mediated cardiac fibrosis in sphingosine kinase 1 transgenic mice involves reactive oxygen species (2010), Cardiovasc. Res., 85, 484-493.
[Tauseef 2008] Tauseef, M.; Kini, V.; Knezevic, N.; Brannan, M.; Ramchandaran, R.; Fyrst, H.; Saba, J.; Vogel, S.M.; Malik, A.B.; Mehta, D. Activation of sphingosine kinase-1 reverses the increase in lung vascular permeability through sphingosine-1-phosphate receptor signaling in endothelial cells (2008), Circ. Res., 103, 1164-1172.
[Kawamori 2009] Kawamori, T.; Kaneshiro, T.; Okumura, M.; Maalouf, S.; Uflacker, A.; Bielawski, J.; Hannun, Y.A.; Obeid, L.M. Role for sphingosine kinase 1 in colon carcinogenesis (2009), FASEB J., 23, 405-414.
[Wu 2008] Wu, Y.P.; Mizugishi, K.; Bektas, M.; Sandhoff, R.; Proia, R.L. Sphingosine kinase 1/S1P receptor signaling axis controls glial proliferation in mice with Sandhoff disease (2008), Hum. Mol. Genet., 17, 2257-2264.
[Billich 2009] Billich, A.; Urtz, N.; Reuschel, R.; Baumruker, T. Sphingosine kinase 1 is essential for proteinase-activated receptor-1 signalling in epithelial and endothelial cells (2009), Int. J. Biochem. Cell Biol., 41, 1547-1555.
[Haberberger 2009] Haberberger, R.V.; Tabeling, C.; Runciman, S.; Gutbier, B.; Koenig, P.; Andratsch, M.; Schuette, H.; Suttorp, N.; Gibbins, I.; Witzenrath, M. Role of sphingosine kinase 1 in allergen-induced pulmonary vascular remodeling and hyperresponsiveness (2009), J. Allergy Clin. Immunol., 124, 933-41.e1-9.
[Meacci 2008] Meacci, E.; Nuti, F.; Donati, C.; Cencetti, F.; Farnararo, M.; Bruni, P. Sphingosine kinase activity is required for myogenic differentiation of C2C12 myoblasts (2008), J. Cell. Physiol., 214, 210-220.
[Lai 2009] Lai, W.Q.; Irwan, A.W.; Goh, H.H.; Melendez, A.J.; McInnes, I.B.; Leung, B.P. Distinct roles of sphingosine kinase 1 and 2 in murine collagen-induced arthritis (2009), J. Immunol., 183, 2097-2103.
[Pushparaj 2009] Pushparaj, P.N.; Manikandan, J.; Tay, H.K.; Hng, S.C.; Kumar, S.D.; Pfeilschifter, J.; Huwiler, A.; Melendez, A.J. Sphingosine kinase 1 is pivotal for Fc epsilon RI-mediated mast cell signaling and functional responses in vitro and in vivo (2009), J. Immunol., 183, 221-227.
[Hong 2008] Hong, J.H.; Youm, J.K.; Kwon, M.J.; Park, B.D.; Lee, Y.M.; Lee, S.I.; Shin, D.M.; Lee, S.H. K6PC-5, a direct activator of sphingosine kinase 1, promotes epidermal differentiation through intracellular Ca2+ signaling (2008), J. Invest. Dermatol., 128, 2166-2178.
[Ren 2009] Ren, S.; Babelova, A.; Moreth, K.; Xin, C.; Eberhardt, W.; Doller, A.; Pavenstaedt, H.; Schaefer, L.; Pfeilschifter, J.; Huwiler, A. Transforming growth factor-beta2 upregulates sphingosine kinase-1 activity, which in turn attenuates the fibrotic response to TGF-beta2 by impeding CTGF expression (2009), Kidney Int., 76, 857-867.
[Nayak 2009] Nayak, D.; Huo, Y.; Kwang, W.X.; Pushparaj, P.N.; Kumar, S.D.; Ling, E.A.; Dheen, S.T. Sphingosine kinase 1 regulates the expression of proinflammatory cytokines and nitric oxide in activated microglia (2009), Neuroscience, 166, 132-144.
[Sobue 2008b] Sobue, S.; Murakami, M.; Banno, Y.; Ito, H.; Kimura, A.; Gao, S.; Furuhata, A.; Takagi, A.; Kojima, T.; Suzuki, M.; Nozawa, Y.; Murate, T. v-Src oncogene product increases sphingosine kinase 1 expression through mRNA stabilization: alteration of AU-rich element-binding proteins (2008), Oncogene, 27, 6023-6033.
[Hammad 2008] Hammad, S.M.; Crellin, H.G.; Wu, B.X.; Melton, J.; Anelli, V.; Obeid, L.M. Dual and distinct roles for sphingosine kinase 1 and sphingosine 1 phosphate in the response to inflammatory stimuli in RAW macrophages (2008), Prostaglandins Other Lipid Mediat., 85, 107-114.
[Kono 2010] Kono, Y.; Nishiuma, T.; Okada, T.; Kobayashi, K.; Funada, Y.; Kotani, Y.; Jahangeer, S.; Nakamura, S.I.; Nishimura, Y. Sphingosine kinase 1 regulates mucin production via ERK phosphorylation (2010), Pulm. Pharmacol. Ther., 23, 36-42.
[Park 2011] Park, S.W.; Kim, M.; Kim, M.; DAgati, V.D.; Lee, H.T. Sphingosine kinase 1 protects against renal ischemia-reperfusion injury in mice by sphingosine-1-phosphate1 receptor activation (2011), Kidney Int., 80, 1315-1327.
[Muenzer 2014] Muenzer, P.; Schmid, E.; Walker, B.; Fotinos, A.; Chatterjee, M.; Rath, D.; Vogel, S.; Hoffmann, S.M.; Metzger, K.; Seizer, P.; Geisler, T.; Gawaz, M.; Borst, O.; Lang, F. Sphingosine kinase 1 (Sphk1) negatively regulates platelet activation and thrombus formation (2014), Am. J. Physiol. Cell Physiol., 307, C920-C927.
[Baker 2013] Baker, D.; Pham, T.; Sparks, M. Structure and catalytic function of sphingosine kinases: analysis by site-directed mutagenesis and enzyme kinetics (2013), Biochim. Biophys. Acta, 1831, 139-146.
[Zhang 2020] Zhang, M.; Zhou, D.; Ouyang, Z.; Yu, M.; Jiang, Y. Sphingosine kinase 1 promotes cerebral ischemia-reperfusion injury through inducing ER stress and activating the NF-kappaB signaling pathway (2020), J. Cell. Physiol., 235, 6605-6614 .
[Worrell 2019] Worrell, B.L.; Brown, A.M.; Santos, W.L.; Bevan, D.R. In silico characterization of structural distinctions between isoforms of human and mouse sphingosine kinases for accelerating drug discovery (2019), J. Chem. Inf. Model., 59, 2339-2351 .